Activation of μ-opioid receptor induces G-protein and Beta-arrestin-2 signaling pathways
Molecular Physiology of Enteric Opioid Receptors. James J. Galligan, et al. Am J Gastroenterol Suppl. 2014 Sep 10;2(1):17-21. PMC4426191, F2

Activation of μ-opioid receptor induces G-protein and β-arrestin-2 signaling pathways. G-protein activation allows for signaling to inhibition of adenylate cyclase and modulation of ion channels. Activation of the β-arrestin-2 pathway, in chronic activation, results in tolerance due to β-arrestin-2-mediated receptor degradation in the ileum, while maintained β-arrestin-2 levels prevent tolerance development in the colon. PKA, protein kinase A.
